Organism: Leptospira biflexa serovar Patoc (strain Patoc 1 / Ames)

Sub-pathway: L-isoleucine from 2-oxobutanoate
Step 2 of 4: Ketol-acid reductoisomerase (NADP(+)), gene ilvC (LBF_0685), UniProt B0SCQ5, EC 1.1.1.86
  (2R)-2,3-dihydroxy-3-methylbutanoate + NADP(+) = (2S)-2-acetolactate + NADPH + H(+) [RHEA:22068]
  (2R,3R)-2,3-dihydroxy-3-methylpentanoate + NADP(+) = (S)-2-ethyl-2-hydroxy-3-oxobutanoate + NADPH + H(+) [RHEA:13493]
  Cofactors: Mg(2+)
  Function: Involved in the biosynthesis of branched-chain amino acids (BCAA). Catalyzes an alkyl-migration followed by a ketol-acid reduction of (S)-2-acetolactate (S2AL) to yield (R)-2,3-dihydroxy-isovalerate. In the isomerase reaction, S2AL is rearranged via a Mg-dependent methyl migration to produce 3-hydroxy-3-methyl-2-ketobutyrate (HMKB). In the reductase reaction, this 2-ketoacid undergoes a metal-dependent reduction by NADPH to yield (R)-2,3-dihydroxy-isovalerate.
  Evidence for the pathway: by sequence model

Pathway: L-isoleucine biosynthesis (amino-acid biosynthesis) in Leptospira biflexa serovar Patoc (strain Patoc 1 / Ames).
